Category: Angiogenesis
Organism: Homo sapiens
Source: CancerSEA, state

Members (73):
- ACVRL1, ADGRA2, ANGPT1, ANGPT2, BMPER, CCBE1, CCND2, CD34, CDC42, CIB1, CRIPTO, E2F7, E2F8, EDN1, EFNB2, EGR3, EPHB4, ESM1, FGF18, FGF2, FGFR1, FLT1, FLT4, FN1, FOXC2, GPLD1, GREM1, HEY1, ID1, ITGA5, ITGAV, ITGB1, JAG1, JAG2, JMJD6, KDR, LOXL2, MAPK14, MMP14, NOTCH1, NR4A1, NRARP, NRP1, OTULIN, PARVA, PDGFA, PDGFRB, PGF, PIK3CA, PIK3R1
- PTGS2, PTK2, PTK2B, RAMP2, RNF213, ROBO1, RSPO3, SEMA5A, SHC1, SOX18, SPP1, SRF, SRPX2, STC1, TAL1, TEK, TNFAIP6, TYMP, VAV2, VCAN, VEGFA, VEGFC, VEGFD